Serotonin biosynthesis: steps and enzymes across species

Class: Aromatic compound metabolism. Curated in 8 organisms.

Sub-pathway: serotonin from L-tryptophan
Step 1 of 2:
- Tryptophan 5-hydroxylase 1 (EC 1.14.16.4), 5 proteins: (6R)-L-erythro-5,6,7,8-tetrahydrobiopterin + L-tryptophan + O2 = 5-hydroxy-L-tryptophan + (4aS,6R)-4a-hydroxy-L-erythro-5,6,7,8-tetrahydrobiopterin
- Tryptophan 5-hydroxylase 2 (EC 1.14.16.4), 5 proteins: (6R)-L-erythro-5,6,7,8-tetrahydrobiopterin + L-tryptophan + O2 = 5-hydroxy-L-tryptophan + (4aS,6R)-4a-hydroxy-L-erythro-5,6,7,8-tetrahydrobiopterin
- Tryptophan 5-hydroxylase (EC 1.14.16.4), 1 protein: (6R)-L-erythro-5,6,7,8-tetrahydrobiopterin + L-tryptophan + O2 = 5-hydroxy-L-tryptophan + (4aS,6R)-4a-hydroxy-L-erythro-5,6,7,8-tetrahydrobiopterin
